Pathway: Antibiotic biosynthesis
Organism: Micromonospora megalomicea subsp. nigra

Class: Antibiotic biosynthesis

Member: dTDP-3-amino-3,4,6-trideoxy-alpha-D-glucose transaminase, gene megDII, UniProt Q9F837, EC 2.6.1.106
  dTDP-3-amino-3,4,6-trideoxy-alpha-D-glucose + 2-oxoglutarate = dTDP-3-dehydro-4,6-dideoxy-alpha-D-glucose + L-glutamate [RHEA:39907] PMID:20418422
  Cofactors: pyridoxal 5'-phosphate
  Function: Involved in the biosynthesis of the amino sugar dTDP-L-megosamine which is found in the macrolide antibiotic and antiparasitic megalomicin A. Catalyzes the reversible transfer of the amino group from L-glutamate to the C-3 position of dTDP-3-keto-4,6-deoxyglucose to yield dTDP-3-amino-3,4,6-trideoxyglucose.
  Evidence for the pathway: curator inference
